Clethodim: biotransformation pathway (enviPath, EAWAG-SOIL)

During laboratory studies of aerobic incubation at 25°C in two soils (pH 7.1-7.5, 0.52-0.58% oc), Clethodim degraded with DT50s and DT90s of 1.2-2.5 and 4.1-8.4 days (mean DT50 and DT90 recalculated to 20°C 2.8 and 9.1 days). Major metabolites (exceeding 10% AR at any time point or 5% AR at 2 consecutive time points) were clethodim sulfoxide (max. 63-73% AR on day 3-7), clethodim sulfone (max. 11-16% AR on day 30-61), clethodim oxazole sulfoxide (max. 5.2-6.0% AR on day 30-91), clethodim oxazole sulfone (max. 8.6- 10% AR on day 121-380) and an unknown compound formed from 14C-allyl-labeled clethodim (max. 6.2% AR on day 14). Besides Clethodim and the four metabolites mentioned, also clethodim oxazole (􀂔2.1% AR) and clethodim imine sulfoxide (􀂔1.6% AR) were identified. Up to 9-10 unidentified fractions were detected, the total of which never accounted for >4.5-12% AR in three experiments (including the unknown compound already mentioned which reached a maximum of 6.2% AR). DT50s for major metabolites recalculated to 20􀁱C were 27-28 days with a mean of 28 days (clethodim sulfoxide, 2 soils), 42-94 days with a mean of 68 days (clethodim sulfone, 2 soils), and 429 days (clethodim oxazole sulfoxide, 1 soil). No DT50s were determined for clethodim oxazole sulfone which showed a monotonous increase in two soils, nor for the unknown compound found at a maximum of 6.2% AR (DT50 at 25°C estimated to be between 30 and 64 days). Mineralisation of Clethodim in two sandy loam soils at 25°C was significant: 39-41% AR by day 91-99 (ring-4,6-, propyl-1 and allyl-2-14C label, 2 soils), 45-57% AR by day 121-125 (ring-4,6- and allyl-2- 14C label, 2 soils) and 55% AR by day 380 (propyl-1-14Clabel, 1 soil). In two other soils (sand and clay), mineralisation of Clethodim (allyl-2-label) at 24°C was also significant: 47-56% AR by day 28. Non-extractable residues were also formed in significant amounts but never exceeded 70% AR: for ring-4,6-label in one soil maximum 20% AR by day 60, declining to 13% AR by day 121; for propyl-1- label in one soil 18% AR by day 91, maximum 22% AR by day 183, declining to 16% AR by day 380; for allyl-2-label in one soil maximum 29% AR by day 125. Aerobic metabolism of Clethodim in soil proceeds by two parallel pathways: oxidation of the sulphur atom to give clethodim sulfoxide and clethodim sulfone, and breakdown to clethodim oxazole, which is then oxidised to clethodim oxazole sulfoxide and clethodim oxazole sulfone. The ultimate and major breakdown products are CO2 and non-extractable residues.